Regulated operon: lytD
Organism: Bacillus subtilis 168
Source: DBTBS 4.1

Genes
Genes Synonyms Direction Genome position Function COG ID
lytD cwlG - 3684826..3687468 COG4193G

Operon evidence: Genome analysis
Reference: Margot P, et al. (1994)

Promoters

Binding factor Regulation Location Absolute position Binding seq.(cis-element) Experimental evidence
SigD Promoter -41:+9 3687498..3687547 TTCACCTATAAATGAAGCATGCGCGTGCCGATAAATAAACTAGTTTTATA Rashid MH, et al. (1995): DB, SDS-PAGE
Margot P, et al. (1994): PE DB

Terminator

Terminator sequence Absolute position Position from stop codon Free energy [kcal/mol] Downstream of
GCAAATAGGCTGTAGCTATTAAATAGCTACAGCCTATTTGATTATCACACC
     >>>>>>>>>>>>>>   <<<<<<<<<<<<<<
3684775..3684805
21..51
-24.7
lytD
